MNXR204236: reaction in the MetaNetX namespace

Reaction: D-arabinose 5-phosphate + H(+) + ADP = beta-D-arabinopyranose + ATP
Mass and charge balanced.
Compounds:
- D-arabinose 5-phosphate (MNXM1137677; chebi:57693), C5H9O8P, charge -2, SMILES O=C[C@@H](O)[C@H](O)[C@H](O)COP(=O)([O-])[O-]
- H(+) (MNXM1; mnx:PROTON), H, charge 1, SMILES [H+]
- ADP (MNXM40333; chebi:456216), C10H12N5O10P2, charge -3, SMILES NC1=NC=NC2=C1N=CN2[C@@H]1O[C@H](COP(=O)([O-])OP(=O)([O-])[O-])[C@@H](O)[C@H]1O
- beta-D-arabinopyranose (MNXM1369504; chebi:46996), C5H10O5, charge 0, SMILES O[C@H]1[C@H](O)[C@H](O)OC[C@H]1O
- ATP (MNXM3; chebi:30616), C10H12N5O13P3, charge -4, SMILES NC1=NC=NC2=C1N=CN2[C@@H]1O[C@H](COP(=O)([O-])OP(=O)([O-])OP(=O)([O-])[O-])[C@@H](O)[C@H]1O

The same reaction in each source database:
- VMH ARABDPT: ATP + D-Arabinose => h + ADP + D-Arabinose 5-phosphate
